PGI2 (Prostaglandin I2)
Signalling relations curated in SPIKE. Organism: Homo sapiens.

- Upstream: PTGS2 activates (+) PGI2 [Naor 2007, PMID 17138645]